Organism: Homo sapiens
Source: miRTarBase
Content: experimentally tested microRNA to target interactions; genes are those of the organism named

Weak evidence from HITS-CLIP, PMID 19536157 (2):
ANK1, NLN

Weak evidence from HITS-CLIP, PMID 21572407 (1):
STAM

Weak evidence from HITS-CLIP, PMID 23313552 (8):
ATP6V1G1, CDKN2B, FGD4, LDLR, NRIP1, P2RY1, THOC2, UTP18

Weak evidence from HITS-CLIP, PMID 23824327 (9):
SKIC3, NOP53, MAPK10, KRTAP4-9, MAP1B, WWC2, THSD7A, SAR1A, PSD4

Weak evidence from HITS-CLIP, PMID 27418678 (4):
- PSMB9 (proteasome 20S subunit beta 9)
- IDE (insulin degrading enzyme)
- POLR1G (RNA polymerase I subunit G)
- FIGN (fidgetin, microtubule severing factor)

Weak evidence from PAR-CLIP, PMID 20371350 (29):
NBPF15, NBPF1, PRDM6, UBN2, MOB1A, ANKRD36, MYL12B, NREP, PTP4A1, TMEM98, NBPF12, GXYLT1, PPM1A, SLC67A2, NUFIP2, UBE2V2, ID4, TES, EIF2AK4, NBPF10, NBPF11, SNHG32, LIMCH1, NUS1, GOLT1B,
NBPF3, DEPDC1B, KPNA6, NBPF14

Weak evidence from PAR-CLIP, PMID 21572407 (8):
- KPNA2 (karyopherin subunit alpha 2)
- SLC71A2 (solute carrier family 71 member 2)
- MDM2 (MDM2 proto-oncogene)
- AXIN2 (axin 2)
- SLC35G2 (solute carrier family 35 member G2)
- PPP6C (protein phosphatase 6 catalytic subunit)
- CDK1 (cyclin dependent kinase 1)
- DDX3X (DEAD-box helicase 3 X-linked)

Weak evidence from PAR-CLIP, PMID 22012620 (10):
- UST (uronyl 2-sulfotransferase)
- HOXD1 (homeobox D1)
- DLC1 (DLC1 Rho GTPase activating protein)
- PARP15 (poly(ADP-ribose) polymerase family member 15)
- PIGN (phosphatidylinositol glycan anchor biosynthesis class N)
- DIAPH2 (diaphanous related formin 2)
- LPP (LIM domain containing preferred translocation partner in lipoma)
- SULT1B1 (sulfotransferase family 1B member 1)
- DNTTIP2 (deoxynucleotidyltransferase terminal interacting protein 2)
- RPS4Y1 (ribosomal protein S4 Y-linked 1)

Weak evidence from PAR-CLIP, PMID 22100165 (3):
- IQGAP2 (IQ motif containing GTPase activating protein 2)
- KLHL32 (kelch like family member 32)
- SGCD (sarcoglycan delta)

Weak evidence from PAR-CLIP, PMID 23446348 (7):
CREBRF, DCAF7, EIF4A2, H2AC12, REST, SEPTIN2, SLC25A37

Weak evidence from PAR-CLIP, PMID 23592263 (12):
SIKE1 CANX KLHL21 POGZ B4GALT5 LIN54 CALM3 MIEF1 CLDND1 TNFAIP1 TET3 KIF5B

Weak evidence from PAR-CLIP, PMID 24398324 (2):
- SDE2 (spliceosome associated SDE2)
- ZNF106 (zinc finger protein 106)

Weak evidence from PAR-CLIP, PMID 26701625 (3):
CDKN1A, SETD7, SIAH2

Weak evidence from PAR-CLIP, PMID 27292025 (3):
- NFE2L1 (NFE2 like bZIP transcription factor 1)
- PMAIP1 (phorbol-12-myristate-13-acetate-induced protein 1)
- BCL2L11 (BCL2 like 11)

microRNA: hsa-miR-3617-5p
